# yukF

Organism: Bacillus subtilis 168
Source: DBTBS 4.1

Genes
Genes Synonyms Direction Genome position Function COG ID
yukF
+ 3276955..3278223 COG2508TQ

Operon evidence: ND
Reference: Siranosian KJ, et al. (1993)
Comments: A putative terminator was found inside the yukF coding region.

Promoters

No Data

Terminator

No Data
